Diethylstilbestrol
Rutilus rutilus, Comparative Toxicogenomics Database, MeSH D004054

Diethylstilbestrol results in increased activity of protein:
- ESR1 (PMID 22000336)
